Relations of Homo sapiens UTS2B in Comparative Toxicogenomics Database, through Pathway Commons

UTS2B is affected by Arsenic [PMID 25304211]; Copper [PMID 20971185]; N(alpha)-methyl-L-tryptophan [PMID 31054353]; aflatoxin B1 [PMID 22100608, 27153756]; belinostat [PMID 27188386]; bisphenol A [PMID 31601247]; fulvestrant [PMID 31601247]; phenobarbital [PMID 19084549]; valproic acid [PMID 29154799].